Fenoldopam
Felis catus, Comparative Toxicogenomics Database, MeSH D018818

Interactions in context:
- Fenoldopam binds to and results in increased activity of DRD1 protein (PMID 12887611)
